Fkrp (MGI:MGI:2447586)
Organism: Mus musculus
Type: Gene Ontology causal activity model

Annotated activities:
- Fkrp acts causally upstream of or within glycoprotein biosynthetic process [PMID 12471058]
- Fkrp acts causally upstream of or within protein processing [PMID 12471058]
Other statements:
- Fkrp (located in Golgi apparatus) [PMID 12471058]